One subsystem of iSSON_1240, a genome-scale metabolic model of Shigella sonnei Ss046: 22 reactions and 30 genes.

1. Enolase, EC 4.2.1.11
   D-Glycerate 2-phosphate <=> H2O + Phosphoenolpyruvate  (cytosol)
   Genes: eno [SSON_2936]

2. Pyruvate kinase, EC 2.7.1.40
   ADP + H+ + Phosphoenolpyruvate => ATP + Pyruvate  (cytosol)
   Genes: pykA [SSON_1294] or pykF [SSON_1480]

3. Pyruvate dehydrogenase, EC 1.8.1.4, 1.2.1.51, 1.2.4.1, 2.3.1.12
   CoA + NAD+ + Pyruvate => Acetyl-CoA + CO2 + NADH  (cytosol)
   Genes: aceE [SSON_0122] and aceF [SSON_0123] and lpdA [SSON_0124]

4. Phosphoenolpyruvate synthase, EC 2.7.9.2
   ATP + H2O + Pyruvate => AMP + 2 H+ + Phosphoenolpyruvate + Phosphate  (cytosol)
   Genes: ppsA [SSON_1457]

5. Glucose-1-phosphatase, EC 3.1.3.10
   D-Glucose 1-phosphate + H2O => D-Glucose + Phosphate  (periplasm)
   Genes: agp [SSON_1012]

6. Phosphoglycerate mutase, EC 5.4.2.1, 5.4.2.11, 5.4.2.12
   D-Glycerate 2-phosphate <=> 3-Phospho-D-glycerate  (cytosol)
   Genes: yibO [SSON_3793] or gpmB [SSON_4545] or gpmA [SSON_0707]

7. Phosphoglycerate kinase, EC 2.7.2.3
   3-Phospho-D-glycerate + ATP <=> 3-Phospho-D-glyceroyl phosphate + ADP  (cytosol)
   Genes: pgk [SSON_3078]

8. Glyceraldehyde-3-phosphate dehydrogenase, EC 1.2.1.12, 1.2.1.59
   Glyceraldehyde 3-phosphate + NAD+ + Phosphate <=> 3-Phospho-D-glyceroyl phosphate + H+ + NADH  (cytosol)
   Genes: gapA [SSON_1384]

9. Fructose 6-phosphate aldolase, EC 4.1.2
   D-Fructose 6-phosphate <=> Dihydroxyacetone + Glyceraldehyde 3-phosphate  (cytosol)
   Genes: mipB [SSON_0807] or talC [SSON_4120]

10. Fructose-bisphosphate aldolase, EC 4.1.2.13
   D-Fructose 1,6-bisphosphate <=> Dihydroxyacetone phosphate + Glyceraldehyde 3-phosphate  (cytosol)
   Genes: SSON_2145 or fba [SSON_3077]

11. Triose-phosphate isomerase, EC 5.3.1.1
   Dihydroxyacetone phosphate <=> Glyceraldehyde 3-phosphate  (cytosol)
   Genes: tpiA [SSON_4088]

12. Fructose-bisphosphatase, EC 3.1.3.11
   D-Fructose 1,6-bisphosphate + H2O => D-Fructose 6-phosphate + Phosphate  (cytosol)
   Genes: glpX [SSON_4094] or fbp [SSON_4413]

13. Phosphofructokinase, EC 2.7.1.11
   ATP + D-Fructose 6-phosphate => ADP + D-Fructose 1,6-bisphosphate + H+  (cytosol)
   Genes: pfkA [SSON_4085] or pfkB [SSON_1434]

14. Glucose-6-phosphate isomerase, EC 5.3.1.9
   D-Glucose 6-phosphate <=> D-Fructose 6-phosphate  (cytosol)
   Genes: pgi [SSON_4203]

15. Glucose-6-phosphate phosphatase, EC 3.1.3.9, 3.1.3.58
   D-Glucose 6-phosphate + H2O => D-Glucose + Phosphate  (cytosol)
   Genes: SSON_0804

16. Hexokinase (D-glucose:ATP), EC 2.7.1.1, 2.7.1.2
   ATP + D-Glucose => ADP + D-Glucose 6-phosphate + H+  (cytosol)
   Genes: glk [SSON_2480]

17. Glycogen synthase (ADPGlc), EC 2.4.1.21
   ADPglucose => ADP + Glycogen + H+  (cytosol)
   Genes: glgA [SSON_3669]

18. 1,4-alpha-glucan branching enzyme (glycogen -> bglycogen), EC 2.4.1.18
   Glycogen => Branching glycogen  (cytosol)
   Genes: glgB [SSON_3672]

19. Glycogen debranching enzyme (bglycogen -> glycogen), EC 2.4.1.18
   Branching glycogen => Glycogen  (cytosol)
   Genes: glgX [SSON_3671]

20. Glycogen phosphorylase
   Glycogen + Phosphate => D-Glucose 1-phosphate  (cytosol)
   Genes: malP [SSON_3549]

21. Glucose-1-phosphate adenylyltransferase, EC 2.7.7.27
   ATP + D-Glucose 1-phosphate + H+ => ADPglucose + Diphosphate  (cytosol)
   Genes: glgC [SSON_3670]

22. Glycogen phosphorylase, EC 2.4.1.1
   Branching glycogen + Phosphate => D-Glucose 1-phosphate  (cytosol)
   Genes: malP [SSON_3549]

Subsystem: Glycolysis/Gluconeogenesis